Caption: Schematic representation of nitrogen-starvation response and phosphate-starvation responses explaining N/P interactions. PHR1 acts as a major transcriptional regulator of P-starvation response, which is accompanied by the activation of phosphate starvation-induced (PSI) genes followed by phosphate uptake and translocation by phosphate transporters (PHO1 and PHT1s). PHR1 is negatively regulated by SPXs through inositol polyphosphate (insP)-triggered Pathway. During P-starvation, PHR1 up-regulates the IPS1 and miR399 expression. miR399 represses PHO2, which acts in association with NLA (an E3 ligase) to repress/degrade PHO1 and PHT1. OsSPX4 is degraded through 26S proteasome pathway in response to N supply (+N) via the action of OsNRT1.1B and an E3 ligase OsNBIP1 (NRT1−NBIP). SPXs transcription is directly repressed in response to +N by NIGT1/HHOs. On the contrary, PHR is positively regulated by +N. PHO2 expression is down-regulated in response to +N by NIGT1/HHOs and CHL1/NRT1.1. Thus, the phosphate-starvation response is attenuated by N-starvation because of the accumulation of negative regulators (SPXs and PHO2) and a decrease in the positive regulator (PHR1).
Paper: Interaction Between Macro‐ and Micro-Nutrients in Plants. Suresh Kumar, et al. Front Plant Sci. 2021;12:665583. PMC8141648, F1
Pathway figure: Interaction Between Macro‐ and Micro-Nutrients in Plants
